Curated model of A. baumannii AYE (BioModels MODEL2406250007): DT transport
Organism: Acinetobacter baumannii AYE
1 reaction.

1. Thymidine transport in via proton symport
   H+ [extracellular space] + Thymidine [extracellular space] => H+ [cytosol] + Thymidine [cytosol]
   Rhea 29957, 29958; MetaNetX MNXR104818